# S-adenosyl-L-methionine:3-hydroxy-5-iodo-2-methoxyorsellinate-[acp] O-methyltransferase
KEGG reaction R11416

## Equation
S-Adenosyl-L-methionine + 3-Hydroxy-5-iodo-2-methoxyorsellinate-[acp] <=> S-Adenosyl-L-homocysteine + 5-Iodo-2,3-dimethoxyorsellinate-[acp]

## Compounds
* S-Adenosyl-L-methionine (C00019, C15H22N6O5S)
* S-Adenosyl-L-homocysteine (C00021, C14H20N6O5S)
* 3-Hydroxy-5-iodo-2-methoxyorsellinate-[acp] (C21346, C9H8IO4SR)
* 5-Iodo-2,3-dimethoxyorsellinate-[acp] (C21347, C10H10IO4SR)

## Substrate-product pairs
* S-Adenosyl-L-methionine / S-Adenosyl-L-homocysteine (RC00003)
* 3-Hydroxy-5-iodo-2-methoxyorsellinate-[acp] / 5-Iodo-2,3-dimethoxyorsellinate-[acp] (RC00392)

## Pathways
* Biosynthesis of enediyne antibiotics (map01059)
* Metabolic pathways (map01100)
* Biosynthesis of secondary metabolites (map01110)

## Modules
* Calicheamicin biosynthesis, calicheamicinone => calicheamicin (M00833)
* Calicheamicin orsellinate moiety biosynthesis, malonyl-CoA => orsellinate-ACP => 5-iodo-2,3-dimethoxyorsellinate-ACP (M00834)

## Enzymes
* (EC 2.1.1.-)

## Orthologs
* orsellinic acid C3-O-methyltransferase (calO1, K21258)
